Candidate Homo sapiens genes, from OCR of the figure and alias matching: SRC, STAT3, RAP1GAP, GSK3B, PAX6

Caption: CB1 cannabinoid receptor signalling and regulation of neural stem/progenitor cell proliferation. CB1 receptors are coupled to Gi proteins, thereby mediating the inhibition of adenylyl cyclase (AC) and protein kinase A (PKA). CB1 receptor coupling to Gi signalling is also associated with activation of the extracellular signal-regulated kinase (ERK) pathway via different mechanisms (see text for details). Direct activation of the PI3K/Akt and ERK pathways by CB1 receptors may converge, thus synergizing with their activation by other receptors such as growth factor receptors with tyrosine kinase activity (RTK). CB1 receptor-induced activation of RTKs can occur by promoting the processing of membrane-bound growth factor inactive precursors to yield active growth factors, or by activating intracellular Src family protein kinases. In some circumstances, CB1 activity can antagonize RTK-mediated ERK signalling (see [,] for further details). Activation of the CB1 receptor ultimately controls different transcriptional regulators, including CREB, STAT-3, PAX-6 and β-catenin. The CB1 receptor may also regulate mammalian target of rapamycin complex 1 (mTORC1) in NPs as it occurs in differentiated neurons.
Paper: Endocannabinoids via CB1 receptors act as neurogenic niche cues during cortical development. Javier Díaz-Alonso, et al. Philos Trans R Soc Lond B Biol Sci. 2012 Dec 5;367(1607):3229-3241. PMC3481527, F3
Pathway figure: CB1 cannabinoid receptor signalling and regulation of neural stem/progenitor cell proliferation
